Thiobarbituric Acid Reactive Substances
Mus musculus, Comparative Toxicogenomics Database, MeSH D017392

Interactions in context:
- Glucagon analog inhibits the reaction [[LEPR gene mutant form results in increased oxidation of Lipids] which results in increased abundance of Thiobarbituric Acid Reactive Substances] (PMID 29988851)
- [LEPR gene mutant form results in increased oxidation of Lipids] which results in increased abundance of Thiobarbituric Acid Reactive Substances (PMID 29988851)
- MET gene mutant form promotes the reaction [[[Cholesterol, Dietary co-treated with Sodium Cholate] results in increased oxidation of Lipids] which results in increased abundance of Thiobarbituric Acid Reactive Substances] (PMID 27394961)
- [NFE2L2 gene mutant form results in increased susceptibility to Maneb] which results in increased abundance of Thiobarbituric Acid Reactive Substances (PMID 23764462)
- SOD3 protein results in decreased abundance of Thiobarbituric Acid Reactive Substances (PMID 16377630)

Effects on cell and tissue processes:
- [Acetaminophen results in increased detection of oxidative stress] which results in increased abundance of Thiobarbituric Acid Reactive Substances, in Brain (PMID 37491939)
- [[Air Pollutants results in increased abundance of Particulate Matter] which results in increased detection of oxidative stress] which results in increased abundance of Thiobarbituric Acid Reactive Substances, in Aorta, Thoracic (PMID 34327871)
- Catechin inhibits the reaction [[sodium arsenite results in increased detection of oxidative stress] which results in increased abundance of Thiobarbituric Acid Reactive Substances], in Liver (PMID 39182636)
- [Chlorpyrifos results in increased detection of oxidative stress] which results in increased abundance of Thiobarbituric Acid Reactive Substances, in Microglia, Cell Line, Transformed (PMID 33839396)
- dihydroactinidiolide inhibits the reaction [[Scopolamine affects detection of oxidative stress] which results in increased abundance of Thiobarbituric Acid Reactive Substances], in Brain (PMID 34371027)
- Donepezil inhibits the reaction [[Scopolamine affects detection of oxidative stress] which results in increased abundance of Thiobarbituric Acid Reactive Substances], in Brain (PMID 34371027)
- ferulic acid inhibits the reaction [[sodium arsenite results in increased detection of oxidative stress] which results in increased abundance of Thiobarbituric Acid Reactive Substances], in Liver (PMID 37393015)
- [Imatinib Mesylate affects detection of oxidative stress] which affects the abundance of Thiobarbituric Acid Reactive Substances, in Testis (PMID 32990058)
- [Imatinib Mesylate results in increased detection of oxidative stress] which results in increased abundance of Thiobarbituric Acid Reactive Substances, in Serum (PMID 32990058)
- Ketamine inhibits the reaction [[Acetaminophen results in increased detection of oxidative stress] which results in increased abundance of Thiobarbituric Acid Reactive Substances], in Brain (PMID 37491939)
- [[lead acetate results in increased abundance of Lead] which results in increased detection of oxidative stress] which results in increased abundance of Thiobarbituric Acid Reactive Substances, in Testis (PMID 36484981)
- [[lead acetate results in increased abundance of Lead] which results in increased detection of oxidative stress] which results in increased abundance of Thiobarbituric Acid Reactive Substances, in Spermatozoa (PMID 36484981)
- [Scopolamine affects detection of oxidative stress] which results in increased abundance of Thiobarbituric Acid Reactive Substances, in Brain (PMID 34371027)
- [sodium arsenite results in increased detection of oxidative stress] which results in increased abundance of Thiobarbituric Acid Reactive Substances, in Liver (PMID 37393015, 39182636)
- Taurine inhibits the reaction [[[lead acetate results in increased abundance of Lead] which results in increased detection of oxidative stress] which results in increased abundance of Thiobarbituric Acid Reactive Substances], in Testis (PMID 36484981)
- Taurine inhibits the reaction [[[lead acetate results in increased abundance of Lead] which results in increased detection of oxidative stress] which results in increased abundance of Thiobarbituric Acid Reactive Substances], in Spermatozoa (PMID 36484981)
- [tributyltin results in increased detection of oxidative stress] which results in increased abundance of Thiobarbituric Acid Reactive Substances, in Prefrontal Cortex (PMID 35295135)
- [Vitamin K 3 inhibits the reaction [[1-Methyl-3-isobutylxanthine co-treated with Dexamethasone co-treated with INS1 protein] results in increased fat cell differentiation]] which results in increased abundance of Thiobarbituric Acid Reactive Substances, in 3T3-L1 Cells, Adipocytes (PMID 33945810)
- [1-Methyl-4-phenyl-1,2,3,6-tetrahydropyridine affects lipid catabolic process] which results in increased abundance of Thiobarbituric Acid Reactive Substances, in Corpus Striatum (PMID 28092019)
- [1-Methyl-4-phenyl-1,2,3,6-tetrahydropyridine affects lipid catabolic process] which results in increased abundance of Thiobarbituric Acid Reactive Substances, in Substantia Nigra (PMID 28092019)
- (3R)-((2,3-dihydro-5-methyl-3-((4-morpholinyl)methyl)pyrrolo-(1,2,3-de)-1,4-benzoxazin-6-yl)(1-naphthalenyl))methanone inhibits the reaction [[1-Methyl-4-phenyl-1,2,3,6-tetrahydropyridine affects lipid catabolic process] which results in increased abundance of Thiobarbituric Acid Reactive Substances], in Corpus Striatum (PMID 28092019)
- (3R)-((2,3-dihydro-5-methyl-3-((4-morpholinyl)methyl)pyrrolo-(1,2,3-de)-1,4-benzoxazin-6-yl)(1-naphthalenyl))methanone inhibits the reaction [[1-Methyl-4-phenyl-1,2,3,6-tetrahydropyridine affects lipid catabolic process] which results in increased abundance of Thiobarbituric Acid Reactive Substances], in Substantia Nigra (PMID 28092019)
- [9,10-Dimethyl-1,2-benzanthracene affects lipid catabolic process] which results in increased abundance of Thiobarbituric Acid Reactive Substances, in Serum (PMID 33347706)
- [[9,10-Dimethyl-1,2-benzanthracene co-treated with Tetradecanoylphorbol Acetate] affects lipid catabolic process] which results in decreased abundance of Thiobarbituric Acid Reactive Substances, in Skin (PMID 32662567)
- [Arsenic Trioxide affects lipid catabolic process] which affects the abundance of Thiobarbituric Acid Reactive Substances, in Ovary (PMID 32781346)
- beta-elemene inhibits the reaction [[[9,10-Dimethyl-1,2-benzanthracene co-treated with Tetradecanoylphorbol Acetate] affects lipid catabolic process] which results in decreased abundance of Thiobarbituric Acid Reactive Substances], in Skin (PMID 32662567)
- [[Coconut Oil results in increased abundance of Fatty Acids] which results in increased lipid catabolic process] which results in increased abundance of Thiobarbituric Acid Reactive Substances, in Liver (PMID 31672515)
- Curcumin inhibits the reaction [[Rotenone affects lipid catabolic process] which results in increased abundance of Thiobarbituric Acid Reactive Substances], in Cerebellum (PMID 31714633)
- cyclohexyl carbamic acid 3'-carbamoylbiphenyl-3-yl ester inhibits the reaction [[1-Methyl-4-phenyl-1,2,3,6-tetrahydropyridine affects lipid catabolic process] which results in increased abundance of Thiobarbituric Acid Reactive Substances], in Corpus Striatum (PMID 28092019)
- [Fructose results in increased lipid catabolic process] which results in increased abundance of Thiobarbituric Acid Reactive Substances, in Liver (PMID 31672515)
- NFE2L2 protein affects the reaction [[Ozone affects lipid catabolic process] which results in increased abundance of Thiobarbituric Acid Reactive Substances], in Lung (PMID 23766849)
- [Ozone affects lipid catabolic process] which results in increased abundance of Thiobarbituric Acid Reactive Substances, in Lung (PMID 23766849)
- [Rotenone affects lipid catabolic process] which results in increased abundance of Thiobarbituric Acid Reactive Substances, in Cerebellum (PMID 31714633)
- tempol inhibits the reaction [[Tobacco Smoke Pollution affects lipid catabolic process] which results in increased abundance of Thiobarbituric Acid Reactive Substances], in Lung (PMID 32726580)
- [Tobacco Smoke Pollution affects lipid catabolic process] which results in increased abundance of Thiobarbituric Acid Reactive Substances, in Lung (PMID 32726580)
- [1-Methyl-4-phenylpyridinium results in increased lipid oxidation] which results in increased abundance of Thiobarbituric Acid Reactive Substances, in Dopaminergic Neurons, Cells, Cultured (PMID 31342299)
- 7-fluoro-1,3-diphenylisoquinoline-1-amine inhibits the reaction [[Scopolamine results in increased lipid oxidation] which results in increased abundance of Thiobarbituric Acid Reactive Substances], in Prefrontal Cortex (PMID 32001261)
- [9,10-Dimethyl-1,2-benzanthracene results in increased lipid oxidation] which results in increased abundance of Thiobarbituric Acid Reactive Substances, in Plasma (PMID 23033690)
- [9,10-Dimethyl-1,2-benzanthracene results in increased lipid oxidation] which results in increased abundance of Thiobarbituric Acid Reactive Substances, in Erythrocytes (PMID 23033690)
- [9,10-Dimethyl-1,2-benzanthracene results in increased lipid oxidation] which results in increased abundance of Thiobarbituric Acid Reactive Substances, in Skin (PMID 23033690)
- [Acrylamide results in increased lipid oxidation] which results in increased abundance of Thiobarbituric Acid Reactive Substances, in Cerebellum (PMID 32014472)
- AKT activator SC79 inhibits the reaction [[1-Methyl-4-phenylpyridinium results in increased lipid oxidation] which results in increased abundance of Thiobarbituric Acid Reactive Substances], in Dopaminergic Neurons, Cells, Cultured (PMID 31342299)
- AKT activator SC79 inhibits the reaction [[Rotenone results in increased lipid oxidation] which results in increased abundance of Thiobarbituric Acid Reactive Substances], in Dopaminergic Neurons, Cells, Cultured (PMID 31342299)
- [Arsenic Trioxide results in increased lipid oxidation] which results in increased abundance of Thiobarbituric Acid Reactive Substances, in Liver (PMID 25542264)
- [Arsenic Trioxide results in increased lipid oxidation] which results in increased abundance of Thiobarbituric Acid Reactive Substances, in Kidney (PMID 25542264)
- [Ascorbic Acid results in decreased lipid oxidation] which results in decreased abundance of Thiobarbituric Acid Reactive Substances, in Liver (PMID 32805337)
- [Benzo(a)pyrene results in increased lipid oxidation] which results in increased abundance of Thiobarbituric Acid Reactive Substances, in Stomach (PMID 33663268)
- beta Carotene inhibits the reaction [[Arsenic Trioxide results in increased lipid oxidation] which results in increased abundance of Thiobarbituric Acid Reactive Substances], in Liver (PMID 25542264)
- beta Carotene inhibits the reaction [[Arsenic Trioxide results in increased lipid oxidation] which results in increased abundance of Thiobarbituric Acid Reactive Substances], in Kidney (PMID 25542264)
- [[Buthionine Sulfoximine co-treated with Gefitinib] results in increased lipid oxidation] which results in increased abundance of Thiobarbituric Acid Reactive Substances, in Liver, Hepatocytes (PMID 32741899)
- [Carbon Tetrachloride results in increased lipid oxidation] which results in increased abundance of Thiobarbituric Acid Reactive Substances, in Serum (PMID 20589743)
- [[Cholesterol, Dietary co-treated with Sodium Cholate] results in increased lipid oxidation] which results in increased abundance of Thiobarbituric Acid Reactive Substances, in Liver (PMID 27394961)
- [Cisplatin results in increased lipid oxidation] which results in increased abundance of Thiobarbituric Acid Reactive Substances, in Kidney (PMID 26165641)
- Clioquinol inhibits the reaction [[[Copper co-treated with Cholesterol] results in increased lipid oxidation] which results in increased abundance of Thiobarbituric Acid Reactive Substances], in Brain (PMID 25856695)
- [[Copper co-treated with Cholesterol] results in increased lipid oxidation] which results in increased abundance of Thiobarbituric Acid Reactive Substances, in Brain (PMID 25856695)
- [Cuprizone results in increased lipid oxidation] which results in increased abundance of Thiobarbituric Acid Reactive Substances, in Brain (PMID 29864483)
- [Dextran Sulfate results in increased lipid oxidation] which results in increased abundance of Thiobarbituric Acid Reactive Substances, in Colon (PMID 26190278)
- [[Dietary Fats co-treated with Dietary Sucrose] results in increased lipid oxidation] which results in increased abundance of Thiobarbituric Acid Reactive Substances, in Liver (PMID 21462320)
- [[Dietary Fats co-treated with Streptozocin] results in increased lipid oxidation] which results in increased abundance of Thiobarbituric Acid Reactive Substances, in Kidney (PMID 29988851)
- [Dietary Fats results in increased lipid oxidation] which results in increased abundance of Thiobarbituric Acid Reactive Substances, in Serum (PMID 27107694)
- Edaravone inhibits the reaction [[Cisplatin results in increased lipid oxidation] which results in increased abundance of Thiobarbituric Acid Reactive Substances], in Kidney (PMID 26165641)
- EPHX2 gene mutant form inhibits the reaction [[Streptozocin results in increased lipid oxidation] which results in increased abundance of Thiobarbituric Acid Reactive Substances], in Kidney (PMID 21832210)
- EUK-134 inhibits the reaction [[potassium tetraperoxochromate results in increased lipid oxidation] which results in increased abundance of Thiobarbituric Acid Reactive Substances], in RAW 264.7 Cells (PMID 29175419)
- galangin inhibits the reaction [[Benzo(a)pyrene results in increased lipid oxidation] which results in increased abundance of Thiobarbituric Acid Reactive Substances], in Stomach (PMID 33663268)
- geraniol inhibits the reaction [[9,10-Dimethyl-1,2-benzanthracene results in increased lipid oxidation] which results in increased abundance of Thiobarbituric Acid Reactive Substances], in Plasma (PMID 23033690)
- geraniol inhibits the reaction [[9,10-Dimethyl-1,2-benzanthracene results in increased lipid oxidation] which results in increased abundance of Thiobarbituric Acid Reactive Substances], in Erythrocytes (PMID 23033690)
- geraniol inhibits the reaction [[9,10-Dimethyl-1,2-benzanthracene results in increased lipid oxidation] which results in increased abundance of Thiobarbituric Acid Reactive Substances], in Skin (PMID 23033690)
- geraniol inhibits the reaction [[Dextran Sulfate results in increased lipid oxidation] which results in increased abundance of Thiobarbituric Acid Reactive Substances], in Colon (PMID 26190278)
- geraniol inhibits the reaction [[Dietary Fats results in increased lipid oxidation] which results in increased abundance of Thiobarbituric Acid Reactive Substances], in Serum (PMID 27107694)
- Glucagon analog inhibits the reaction [[[Dietary Fats co-treated with Streptozocin] results in increased lipid oxidation] which results in increased abundance of Thiobarbituric Acid Reactive Substances], in Kidney (PMID 29988851)
- Glycine inhibits the reaction [[lead acetate results in increased lipid oxidation] which results in increased abundance of Thiobarbituric Acid Reactive Substances], in Testis (PMID 36088639)
- Glycine inhibits the reaction [[lead acetate results in increased lipid oxidation] which results in increased abundance of Thiobarbituric Acid Reactive Substances], in Spermatozoa (PMID 36088639)
- [Haloperidol results in increased lipid oxidation] which results in increased abundance of Thiobarbituric Acid Reactive Substances, in Corpus Striatum (PMID 30217539)
- [[lead acetate results in increased abundance of Lead] which results in increased lipid oxidation] which results in increased abundance of Thiobarbituric Acid Reactive Substances, in Testis (PMID 36484981)
- [[lead acetate results in increased abundance of Lead] which results in increased lipid oxidation] which results in increased abundance of Thiobarbituric Acid Reactive Substances, in Spermatozoa (PMID 36484981)
- [lead acetate results in increased lipid oxidation] which results in increased abundance of Thiobarbituric Acid Reactive Substances, in Brain (PMID 23855546)
- [lead acetate results in increased lipid oxidation] which results in increased abundance of Thiobarbituric Acid Reactive Substances, in Testis (PMID 36088639)
- [lead acetate results in increased lipid oxidation] which results in increased abundance of Thiobarbituric Acid Reactive Substances, in Spermatozoa (PMID 36088639)
- Linagliptin inhibits the reaction [[Cuprizone results in increased lipid oxidation] which results in increased abundance of Thiobarbituric Acid Reactive Substances], in Brain (PMID 29864483)
- [Methylprednisolone results in decreased lipid oxidation] which results in decreased abundance of Thiobarbituric Acid Reactive Substances, in Brain (PMID 28557239)
- Mirtazapine inhibits the reaction [[Thioacetamide results in increased lipid oxidation] which results in increased abundance of Thiobarbituric Acid Reactive Substances], in Liver (PMID 28623179)
- NLRP3 gene mutant form inhibits the reaction [[Acrylamide results in increased lipid oxidation] which results in increased abundance of Thiobarbituric Acid Reactive Substances], in Cerebellum (PMID 32014472)
- Plant Extracts inhibits the reaction [[Carbon Tetrachloride results in increased lipid oxidation] which results in increased abundance of Thiobarbituric Acid Reactive Substances], in Serum (PMID 20589743)
- Plant Extracts inhibits the reaction [[sodium arsenite results in increased lipid oxidation] which results in increased abundance of Thiobarbituric Acid Reactive Substances], in Liver (PMID 24478546)
- [potassium tetraperoxochromate results in increased lipid oxidation] which results in increased abundance of Thiobarbituric Acid Reactive Substances, in RAW 264.7 Cells (PMID 29175419)
- Quercetin inhibits the reaction [[[Dietary Fats co-treated with Dietary Sucrose] results in increased lipid oxidation] which results in increased abundance of Thiobarbituric Acid Reactive Substances], in Liver (PMID 21462320)
- Quercetin inhibits the reaction [[lead acetate results in increased lipid oxidation] which results in increased abundance of Thiobarbituric Acid Reactive Substances], in Brain (PMID 23855546)
- [Quercetin results in decreased lipid oxidation] which results in decreased abundance of Thiobarbituric Acid Reactive Substances, in Liver (PMID 21462320)
- [Rotenone results in increased lipid oxidation] which results in increased abundance of Thiobarbituric Acid Reactive Substances, in Dopaminergic Neurons, Cells, Cultured (PMID 31342299)
- [Scopolamine results in increased lipid oxidation] which results in increased abundance of Thiobarbituric Acid Reactive Substances, in Prefrontal Cortex (PMID 32001261)
- [sodium arsenite results in increased lipid oxidation] which results in increased abundance of Thiobarbituric Acid Reactive Substances, in Liver (PMID 24478546)
- [Sodium Chloride, Dietary results in increased lipid oxidation] which results in increased abundance of Thiobarbituric Acid Reactive Substances, in Urine (PMID 30753204)
- [stannous mesoporphyrin results in increased lipid oxidation] which results in increased abundance of Thiobarbituric Acid Reactive Substances, in Kidney (PMID 21832210)
- [Streptozocin results in increased lipid oxidation] which results in increased abundance of Thiobarbituric Acid Reactive Substances, in Kidney (PMID 21832210)
- Taurine inhibits the reaction [[[lead acetate results in increased abundance of Lead] which results in increased lipid oxidation] which results in increased abundance of Thiobarbituric Acid Reactive Substances], in Testis (PMID 36484981)
- Taurine inhibits the reaction [[[lead acetate results in increased abundance of Lead] which results in increased lipid oxidation] which results in increased abundance of Thiobarbituric Acid Reactive Substances], in Spermatozoa (PMID 36484981)
- [Thioacetamide results in increased lipid oxidation] which results in increased abundance of Thiobarbituric Acid Reactive Substances, in Liver (PMID 28623179)
- [Quercetin results in decreased response to muscle activity] which results in decreased abundance of Thiobarbituric Acid Reactive Substances, in Muscle, Skeletal (PMID 27583449)
- [Quercetin results in decreased response to muscle activity] which results in decreased abundance of Thiobarbituric Acid Reactive Substances, in Spinal Cord (PMID 27583449)
